A logical model

- AKT1_phosphorylated: level 1 if sa2022 = 1; otherwise 0
   inputs: PI3K (activates)
   Reference hsa04620+5290
- CASP9: level 1 if sa2113 = 1 and sa2024 = 0 and sa2010 = 0; otherwise 0
   inputs: AKT1_phosphorylated (inhibits), XIAP (inhibits), BAX (activates)
   Reference hsa04151+207 Reference hsa04210+331
- AKT1: level 1 if sa2024 = 1; otherwise 0
   inputs: AKT1_phosphorylated (activates)
- RAF1: level 1 if sa2024 = 1 or sa2085 = 1 or sa2223 = 1; otherwise 0
   inputs: AKT1_phosphorylated (activates), PRKCD (activates), HRAS (activates)
   PMID 1437148
   Reference hsa04151+207 Reference hsa04666+5580
- IRF7: level 1 if csa219 = 1 or sa2035 = 1; otherwise 0
   inputs: IKK_complex (activates), OPN (activates)
   Reference hsa04620+9641 Reference hsa04620+1147 Reference hsa04620+6696
- ERK1_phosphorylated_M2 macrophage:nucleus: level 1 if sa1985 = 1; otherwise 0
   inputs: ERK1_phosphorylated_M2 macrophage: cytoplasm (activates)
   PMID 30857244
- MSK1_phosphorylated: level 1 if sa1962 = 1; otherwise 0
   inputs: p38 MAP KINASE_phosphorylated_M2 macrophage:nucleus (activates)
   PMID 28593137
   Reference hsa04668+1432
- cFLIP: level 1 if csa220 = 1; otherwise 0
   inputs: RELA/NFKB1_complex_M2 macrophage:nucleus (activates)
   Reference hsa04064+8837
- ITCH_phosphorylated: level 1 if sa1993 = 1; otherwise 0
   inputs: JNK1_phosphorylated_M2 macrophage: cytoplasm (activates)
   Reference hsa04668+5599
- C/EBPb_phosphorylated: level 1 if sa1962 = 1 or sa1969 = 1 or sa1985 = 1; otherwise 0
   inputs: p38 MAP KINASE_phosphorylated_M2 macrophage:nucleus (activates), CREB1_phosphorylated (activates), ERK1_phosphorylated_M2 macrophage: cytoplasm (activates)
   PMID 29146235
   Reference hsa04668+1432
- ASK1: level 1 if sa2145 = 1; otherwise 0
   inputs: DAXX (activates)
   PMID 10688666
   Reference hsa04210+1616
- Prkcd: level 1 if csa248 = 1 or csa268 = 1; otherwise 0
   inputs: CSF1R/CSF1_complex (activates), CSFR1R/IL34_complex (activates)
   PMID 22216091
- NFAT5_phosphorylated: level 1 if sa1985 = 1 or sa1973 = 1; otherwise 0
   inputs: ERK1_phosphorylated_M2 macrophage: cytoplasm (activates), p38 MAP KINASE_phosphorylated_M2 macrophage: cytoplasm (activates)
   PMID 26788461
- JAG1: level 1 if csa220 = 1 and sa1969 = 1 and sa2043 = 1; otherwise 0
   inputs: RELA/NFKB1_complex_M2 macrophage:nucleus (activates), CREB1_phosphorylated (activates), C/EBPb_phosphorylated (activates)
   Reference hsa04668+182
- BCL3_rna: level 1 if csa220 = 1 and sa2043 = 1 and csa243 = 1; otherwise 0
   inputs: RELA/NFKB1_complex_M2 macrophage:nucleus (activates), C/EBPb_phosphorylated (activates), STAT3/STAT3_complex (activates)
   PMID 12673894
   Reference hsa04668+602
- MMP9: level 1 if csa220 = 1 and sa1969 = 1 and sa2043 = 1; otherwise 0
   inputs: RELA/NFKB1_complex_M2 macrophage:nucleus (activates), CREB1_phosphorylated (activates), C/EBPb_phosphorylated (activates)
   Reference hsa04668+4318
- MMP14: level 1 if csa220 = 1 and sa1969 = 1 and sa2043 = 1; otherwise 0
   inputs: RELA/NFKB1_complex_M2 macrophage:nucleus (activates), CREB1_phosphorylated (activates), C/EBPb_phosphorylated (activates)
   Reference hsa04668+4323
- Vegfc_M2 macrophage: extracellular space: level 1 if sa2435 = 1; otherwise 0
   inputs: Vegfc_M2 macrophage: secreted components (activates)
- CD32a: level 1 if csa243 = 1; otherwise 0
   inputs: STAT3/STAT3_complex (activates)
   PMID 12193690
- Syk_phosphorylated: level 1 if sa2076 = 1 or csa226 = 1 or csa227 = 1 or csa225 = 1; otherwise 0
   inputs: HCK (activates), immune complex/CD16a_complex (activates), immune complex/CD32a_complex (activates), immune complex/CD64_complex (activates)
   PMID 27014261, PMID 9050880
- GAB2_phosphorylated: level 1 if sa2076 = 1; otherwise 0
   inputs: HCK (activates)
   Reference hsa04666+3055
- PLCG2: level 1 if sa2074 = 1 or sa2022 = 1 or csa252 = 1 or csa251 = 1 or csa265 = 1; otherwise 0
   inputs: Syk_phosphorylated (activates), PI3K (activates), VegfR1/Vegfa_complex (activates), VegfR1/vegfb_complex (activates), GNB/GNG_complex (activates)
   PMID 11103941
   Reference hsa04666+6850 Reference hsa04666+5290 Reference hsa04062+2782
- DAG_simple_molecule: level 1 if sa2081 = 1 and sa2080 = 1; otherwise 0
   inputs: PIP2_simple_molecule (activates), PLCG2 (activates)
- IP3_simple_molecule: level 1 if sa2081 = 1 and sa2080 = 1; otherwise 0
   inputs: PIP2_simple_molecule (activates), PLCG2 (activates)
- PRKCD: level 1 if sa2082 = 1; otherwise 0
   inputs: DAG_simple_molecule (activates)
   Reference hsa04666+5580
- SHIP1: level 1 if csa229 = 1; otherwise 0
   inputs: immune complex/CD32b_complex (activates)
   Reference hsa04666+2213
- BCL2_M2 macrophage:mitochondrion membrane: level 1 if sa2005 = 1; otherwise 0
   inputs: Bcl2_rna (activates)
- BCL2_M2 macrophage:mitochondrion membrane_active: level 1 if sa2089 = 1 and sa2091 = 0 and sa2139 = 0 and csa232 = 0; otherwise 0
   inputs: BCL2_M2 macrophage:mitochondrion membrane (activates), BAD (inhibits), Bim (inhibits), RXRa/NUR77_complex (inhibits)
   Reference hsa04151+572 Reference hsa04151+6256 Reference hsa04210+10018
- CASP3: level 1 if sa2174 = 1 or sa2026 = 1; otherwise 0
   inputs: CASP8 (activates), CASP9 (activates)
   Reference hsa04620+841 Reference hsa04210+331
- CASP7: level 1 if sa2174 = 1 or sa2026 = 1; otherwise 0
   inputs: CASP8 (activates), CASP9 (activates)
   Reference hsa04620+841 Reference hsa04210+331
- TRAF1_rna: level 1 if csa220 = 1 and sa2047 = 1; otherwise 0
   inputs: RELA/NFKB1_complex_M2 macrophage:nucleus (activates), NFAT5_phosphorylated (activates)
   PMID 22312110
   Reference hsa04064+7185
- MMP3: level 1 if csa220 = 1 and sa1969 = 1 and sa2043 = 1; otherwise 0
   inputs: RELA/NFKB1_complex_M2 macrophage:nucleus (activates), CREB1_phosphorylated (activates), C/EBPb_phosphorylated (activates)
   Reference hsa04668+4314
- CCL20: level 1 if csa220 = 1 and sa2043 = 1 and sa1969 = 1; otherwise 0
   inputs: RELA/NFKB1_complex_M2 macrophage:nucleus (activates), C/EBPb_phosphorylated (activates), CREB1_phosphorylated (activates)
   Reference hsa04668+6364
- CSF1_M2 macrophage: extracellular space: level 1 if sa2441 = 1; otherwise 0
   inputs: CSF1_M2 macrophage: secreted components (activates)
- BAX: level 1 if sa2090 = 0 and sa2129 = 0 and sa3809 = 0; otherwise 0
   inputs: BCL2_M2 macrophage:mitochondrion membrane_active (inhibits), BCL2L1 (inhibits), mcl1 (inhibits)
   Reference hsa04210+581
- apoptosis_M2_macrophage_phenotype: level 1 if (sa2174 = 1 or sa2094 = 1 or sa2096 = 1 or sa2127 = 1 or sa2139 = 1 or sa2439 = 1 or csa262 = 1 or csa232 = 1) and sa2090 = 0 and sa3809 = 0 and sa2129 = 0; otherwise 0
   inputs: CASP8 (activates), CASP3 (activates), CASP7 (activates), p53_phosphorylated_M2 macrophage: cytoplasm (activates), Bim (activates), FASL_M2 macrophage: secreted components (activates), NLRP3 INFLAMMASOME_complex (activates), RXRa/NUR77_complex (activates), BCL2_M2 macrophage:mitochondrion membrane_active (inhibits), mcl1 (inhibits), BCL2L1 (inhibits)
- angiogenesis_signal_phenotype: level 1 if sa2035 = 1 or sa2435 = 1 or sa2443 = 1 or sa2444 = 1; otherwise 0
   inputs: OPN (activates), Vegfc_M2 macrophage: secreted components (activates), VEGFa_M2 macrophage: secreted components (activates), Vegfb_M2 macrophage: secreted components (activates)
- inflammation_signal_phenotype: level 1 if (csa228 = 1 or sa2106 = 1 or sa2015 = 1 or sa1970 = 1 or sa2034 = 1 or csa220 = 1 or sa2436 = 1 or sa2802 = 1 or sa3155 = 1 or sa2885 = 1) and sa2170 = 0 and sa3184 = 0 and sa2437 = 0 and sa2518 = 0; otherwise 0
   inputs: C5a/C5aR1_complex (activates), CCL20 (activates), COX2_rna (activates), IL15 (activates), IRF7 (activates), RELA/NFKB1_complex_M2 macrophage:nucleus (activates), PPARg_rna (inhibits), TGFB1_M2 macrophage: secreted components (inhibits), IL23_M2 macrophage: secreted components (activates), IL10_M2 macrophage: secreted components (inhibits), CCL18 (activates), ARRB2 (inhibits), SEMA4A_M2 macrophage: secreted components (activates), sema7a (activates)
- Matrix degradation_signal_phenotype: level 1 if (sa2103 = 1 or sa2065 = 1 or sa2060 = 1 or sa3146 = 1) and sa2658 = 0; otherwise 0
   inputs: MMP3 (activates), MMP14 (activates), MMP9 (activates), col4a3 (inhibits), PDGFC (activates)
- T cells activation_signal_phenotype: level 1 if sa2441 = 1 or sa2802 = 1 or sa3787 = 1; otherwise 0
   inputs: CSF1_M2 macrophage: secreted components (activates), CCL18 (activates), CD86 (activates)
- proliferation/survival_M2_macrophage_phenotype: level 1 if (sa2010 = 1 or sa2036 = 1 or sa1962 = 1 or sa2129 = 1 or sa2126 = 1 or sa1969 = 1 or sa3184 = 1 or sa2039 = 1 or sa2056 = 1 or sa2435 = 1 or sa2441 = 1 or sa2442 = 1 or sa2443 = 1 or sa2444 = 1 or sa2304 = 1 or sa2238 = 1) and sa2151 = 0; otherwise 0
   inputs: XIAP (activates), ERK1_phosphorylated_M2 macrophage:nucleus (activates), p38 MAP KINASE_phosphorylated_M2 macrophage:nucleus (activates), BCL2L1 (activates), MDM2_phosphorylated (activates), CREB1_phosphorylated (activates), TGFB1_M2 macrophage: secreted components (activates), p15_rna (inhibits), cFLIP (activates), BCL3_rna (activates), Vegfc_M2 macrophage: secreted components (activates), CSF1_M2 macrophage: secreted components (activates), IL8_M2 macrophage: secreted components (activates), VEGFa_M2 macrophage: secreted components (activates), Vegfb_M2 macrophage: secreted components (activates), HBGEF (activates), cMyc_phosphorylated (activates)
- MDM2_phosphorylated: level 1 if sa2024 = 1; otherwise 0
   inputs: AKT1_phosphorylated (activates)
   Reference hsa04151+207
- p53_phosphorylated_M2 macrophage: cytoplasm: level 1 if sa2179 = 1 and sa2126 = 0; otherwise 0
   inputs: p53 (activates), MDM2_phosphorylated (inhibits)
   Reference hsa04010+7157 Reference hsa04115+4193
- BCL2L1: level 1 if sa2091 = 0 and sa2139 = 0; otherwise 0
   inputs: BAD (inhibits), Bim (inhibits)
   Reference hsa04151+598 Reference hsa04210+10018
- Mcl1_rna: level 1 if sa1969 = 1; otherwise 0
   inputs: CREB1_phosphorylated (activates)
- FOXO1: level 1 if sa2024 = 0 and sa3809 = 0; otherwise 0
   inputs: AKT1_phosphorylated (inhibits), mcl1 (inhibits)
   Reference hsa04151+207
- Bim: level 1 if sa2135 = 1; otherwise 0
   inputs: FOXO1 (activates)
   Reference hsa04151+10018
- c-Myc_rna: level 1 if csa243 = 1 and csa235 = 0; otherwise 0
   inputs: STAT3/STAT3_complex (activates), RBL1/E2F4/DP1_complex (inhibits)
   Reference hsa04630+4609 Reference hsa04350+4609 Reference hsa04550+9314 Reference hsa04310+4609
- TGFB1_M2 macrophage: extracellular space: level 1 if sa3184 = 1; otherwise 0
   inputs: TGFB1_M2 macrophage: secreted components (activates)
- DAXX: level 1 if csa223 = 1 or csa263 = 1; otherwise 0
   inputs: TGFBR1/TGFBR2/TGFB1_complex (activates), FASL/FAS_complex (activates)
   Reference hsa04010+7046 Reference hsa04210+355
- SMAD2_phosphorylated: level 1 if csa233 = 1 and csa223 = 1 and sa3807 = 0; otherwise 0
   inputs: SMAD2/SARA_complex (activates), TGFBR1/TGFBR2/TGFB1_complex (activates), SMAD7 (inhibits)
   PMID 31416681
   Reference hsa04350+7046
- SARA: level 1 if csa233 = 1 and csa223 = 1 and sa3807 = 0; otherwise 0
   inputs: SMAD2/SARA_complex (activates), TGFBR1/TGFBR2/TGFB1_complex (activates), SMAD7 (inhibits)
   PMID 31416681
   Reference hsa04350+7046
- p15_rna: level 1 if sa2135 = 1; otherwise 0
   inputs: FOXO1 (activates)
   Reference hsa04350+1030
- IL10_M2 macrophage: extracellular space: level 1 if sa2437 = 1; otherwise 0
   inputs: IL10_M2 macrophage: secreted components (activates)
- STAT3: level 1 if sa3790 = 1 or csa459 = 1 or sa3788 = 1; otherwise 0
   inputs: JAK1 (activates), JAK1/TYK2_complex (activates), JAK2 (activates)
   PMID 27734410, PMID 16622035, PMID 22215012
   Reference hsa04630+6774
- IL23_M2 macrophage: extracellular space: level 1 if sa2436 = 1; otherwise 0
   inputs: IL23_M2 macrophage: secreted components (activates)
- klf4: level 1 if csa243 = 1; otherwise 0
   inputs: STAT3/STAT3_complex (activates)
   PMID 31221664
- PPARg_rna: level 1 if sa2043 = 1; otherwise 0
   inputs: C/EBPb_phosphorylated (activates)
   PMID 24904744
- CASP8: level 1 if sa2292 = 1; otherwise 0
   inputs: FADD (activates)
   Reference hsa04620+8772
- p53: level 1 if sa2238 = 1; otherwise 0
   inputs: cMyc_phosphorylated (activates)
   PMID 9858526
- cFLIP_ubiquitinated: level 1 if sa2039 = 1 and sa2041 = 1; otherwise 0
   inputs: cFLIP (activates), ITCH_phosphorylated (activates)
   PMID 31443721
   Reference hsa04668+83737
- IL6_rna: level 1 if sa2166 = 1 and sa1969 = 1 and csa220 = 1 and sa2047 = 1; otherwise 0
   inputs: klf4 (activates), CREB1_phosphorylated (activates), RELA/NFKB1_complex_M2 macrophage:nucleus (activates), NFAT5_phosphorylated (activates)
   Reference hsa04620+3569 Reference hsa04668+K05405 Reference hsa04024+5594
- IFNa_rna: level 1 if sa2034 = 1; otherwise 0
   inputs: IRF7 (activates)
   Reference hsa04668+602
- IFNb_rna: level 1 if sa2034 = 1; otherwise 0
   inputs: IRF7 (activates)
   Reference hsa04620+3661 Reference hsa04620+3665
- IL12_rna: level 1 if csa220 = 1; otherwise 0
   inputs: RELA/NFKB1_complex_M2 macrophage:nucleus (activates)
   PMID 7565674, PMID 11955951
   Reference hsa04620+3592 Reference hsa04620+3663
- Shc_phosphorylated: level 1 if csa223 = 1 or csa250 = 1 or sa2300 = 1 or sa3788 = 1 or csa459 = 1; otherwise 0
   inputs: TGFBR1/TGFBR2/TGFB1_complex (activates), VegfR2/vegfc/nrp2_complex (activates), Src (activates), JAK2 (activates), JAK1/TYK2_complex (activates)
   PMID 22420375, PMID 9405464, PMID 21536546
   Reference hsa04917+6464
- Grb2: level 1 if sa2218 = 1 or csa248 = 1 or csa268 = 1 or csa292 = 1; otherwise 0
   inputs: Shc_phosphorylated (activates), CSF1R/CSF1_complex (activates), CSFR1R/IL34_complex (activates), vegfc/vegfr3_complex (activates)
   PMID 22420375, PMID 22215012
   Reference hsa04010+2885
- SOS1: level 1 if sa2220 = 1; otherwise 0
   inputs: Grb2 (activates)
   PMID 22420375
- HRAS: level 1 if sa2222 = 1 or csa249 = 1 or csa380 = 1; otherwise 0
   inputs: SOS1 (activates), EFNB1/EPHB1_complex (activates), GAS6/MERTK_complex (activates)
   PMID 26617336, PMID 18797510, PMID 33562150
- IL4: level 1 if csa243 = 1 and csa256 = 1; otherwise 0
   inputs: STAT3/STAT3_complex (activates), STAT6/STAT6_complex (activates)
   PMID 31481496
   Reference hsa04658+3565
- CD32b_rna: level 1 if csa243 = 1; otherwise 0
   inputs: STAT3/STAT3_complex (activates)
   PMID 12193690
- cMyc: level 1 if sa2142 = 1; otherwise 0
   inputs: c-Myc_rna (activates)
- cMyc_phosphorylated: level 1 if sa2236 = 1 and sa1985 = 1; otherwise 0
   inputs: cMyc (activates), ERK1_phosphorylated_M2 macrophage: cytoplasm (activates)
   PMID 29679908
- VEGFa_M2 macrophage: extracellular space: level 1 if sa2443 = 1; otherwise 0
   inputs: VEGFa_M2 macrophage: secreted components (activates)
- Vegfb_M2 macrophage: extracellular space: level 1 if sa2444 = 1; otherwise 0
   inputs: Vegfb_M2 macrophage: secreted components (activates)
- Vegfa_rna: level 1 if sa2047 = 1 and csa220 = 1 and sa2043 = 1 and csa243 = 1; otherwise 0
   inputs: NFAT5_phosphorylated (activates), RELA/NFKB1_complex_M2 macrophage:nucleus (activates), C/EBPb_phosphorylated (activates), STAT3/STAT3_complex (activates)
   PMID 27520842, PMID 16007214
   Reference hsa04668+7424
- IL4R: level 1 if csa256 = 1; otherwise 0
   inputs: STAT6/STAT6_complex (activates)
   Reference hsa04658+3566
- STAT6: level 1 if sa3790 = 1 or csa459 = 1; otherwise 0
   inputs: JAK1 (activates), JAK1/TYK2_complex (activates)
   PMID 7721895
- TAK1_phosphorylated: level 1 if csa223 = 1; otherwise 0
   inputs: TGFBR1/TGFBR2/TGFB1_complex (activates)
   PMID 22641218
- Dvl1: level 1 if csa258 = 1 or csa400 = 1; otherwise 0
   inputs: FZD5/LRP5/wnt5a_complex (activates), WNT5B/FZD1/LRP5_complex (activates)
   PMID 21903638
   Reference hsa04310+1855
- Rac1: level 1 if sa2266 = 1 and csa288 = 0 and sa3270 = 0 and csa398 = 0; otherwise 0
   inputs: Dvl1 (activates), NRP1/PLXNA1/sema3A_complex (inhibits), RHOA (inhibits), SEMA4/PLXNB2/MET_complex (inhibits)
   PMID 19671746, PMID 17604107
   Reference hsa04360+5879 Reference hsa04360+5879
- CTNNB1: level 1 if csa259 = 1 and sa2266 = 1; otherwise 0
   inputs: GSK3b/APC/AXIN1/CTNNB1/CK1A_complex (activates), Dvl1 (activates)
   Reference hsa04310+1855
- TCF/LEF: level 1 if sa2273 = 0; otherwise 0
   inputs: NLK_phosphorylated (inhibits)
   Reference hsa04310+51701
- NLK_phosphorylated: level 1 if sa2263 = 1; otherwise 0
   inputs: TAK1_phosphorylated (activates)
   Reference hsa04310+6885
- FN1: level 1 if csa261 = 1; otherwise 0
   inputs: CTNNB1/TCF/LEF_complex (activates)
   PMID 10409747
- NLRP3: level 1 if csa220 = 1; otherwise 0
   inputs: RELA/NFKB1_complex_M2 macrophage:nucleus (activates)
   PMID 31036962
- IL18_M2 macrophage: cytoplasm: level 1 if sa2047 = 1; otherwise 0
   inputs: NFAT5_phosphorylated (activates)
   PMID 21629436
- IL18_M2 macrophage: cytoplasm_active: level 1 if sa2286 = 1 and csa262 = 1; otherwise 0
   inputs: IL18_M2 macrophage: cytoplasm (activates), NLRP3 INFLAMMASOME_complex (activates)
   PMID 31036962
- IL1B: level 1 if csa262 = 1; otherwise 0
   inputs: NLRP3 INFLAMMASOME_complex (activates)
   PMID 31036962
- FAS: level 1 if sa3808 = 1; otherwise 0
   inputs: p53_phosphorylated_M2 macrophage:nucleus (activates)
   Reference hsa04668+355
- FADD: level 1 if csa263 = 1; otherwise 0
   inputs: FASL/FAS_complex (activates)
   Reference hsa04210+355
- IL8_M2 macrophage: extracellular space: level 1 if sa2442 = 1; otherwise 0
   inputs: IL8_M2 macrophage: secreted components (activates)
- GNAI3: level 1 if (csa264 = 1 or csa274 = 1) and csa266 = 1; otherwise 0
   inputs: GNB/GNG/GNAI3_complex (activates), CXCR1/IL8_complex (activates), CCL21/CCR7_complex (activates)
   Reference hsa04062+1230
- Src: level 1 if sa2299 = 1; otherwise 0
   inputs: GNAI3 (activates)
- Vegfc_M2 macrophage: secreted components: level 1 if csa220 = 1 and sa2043 = 1 and sa2047 = 1 and csa243 = 1 and sa1969 = 1; otherwise 0
   inputs: RELA/NFKB1_complex_M2 macrophage:nucleus (activates), C/EBPb_phosphorylated (activates), NFAT5_phosphorylated (activates), STAT3/STAT3_complex (activates), CREB1_phosphorylated (activates)
   PMID 27520842, PMID 16007214
   Reference hsa04668+7424
- IL23_M2 macrophage: secreted components: level 1 if csa220 = 1; otherwise 0
   inputs: RELA/NFKB1_complex_M2 macrophage:nucleus (activates)
   PMID 21515794
- IL10_M2 macrophage: secreted components: level 1 if csa243 = 1 and sa2166 = 1 and sa2043 = 1 and sa2135 = 1; otherwise 0
   inputs: STAT3/STAT3_complex (activates), klf4 (activates), C/EBPb_phosphorylated (activates), FOXO1 (activates)
   PMID 25187566, PMID 27413250, PMID 29146235, PMID 25420919
- FASL_M2 macrophage: secreted components: level 1 if sa2135 = 1; otherwise 0
   inputs: FOXO1 (activates)
- CSF1_M2 macrophage: secreted components: level 1 if csa220 = 1 and sa2043 = 1; otherwise 0
   inputs: RELA/NFKB1_complex_M2 macrophage:nucleus (activates), C/EBPb_phosphorylated (activates)
   Reference hsa04668+1435
- IL8_M2 macrophage: secreted components: level 1 if csa220 = 1; otherwise 0
   inputs: RELA/NFKB1_complex_M2 macrophage:nucleus (activates)
   Reference hsa04064+3576 Reference hsa04620+3576 Reference hsa04620+3663
- VEGFa_M2 macrophage: secreted components: level 1 if sa2248 = 1; otherwise 0
   inputs: Vegfa_rna (activates)
- Vegfb_M2 macrophage: secreted components: level 1 if sa2047 = 1 and csa220 = 1 and sa1969 = 1 and sa2043 = 1 and csa243 = 1; otherwise 0
   inputs: NFAT5_phosphorylated (activates), RELA/NFKB1_complex_M2 macrophage:nucleus (activates), CREB1_phosphorylated (activates), C/EBPb_phosphorylated (activates), STAT3/STAT3_complex (activates)
   PMID 27520842, PMID 16007214
- ARRB2: level 1 if csa277 = 1; otherwise 0
   inputs: CXCL13/ACKR4_complex (activates)
   PMID 22457824, PMID 24319779
- CD84: level 1 if sa2043 = 1; otherwise 0
   inputs: C/EBPb_phosphorylated (activates)
   Chea : TF binding sites profiles
- NFKBIE: level 1 if csa286 = 1 and csa284 = 1; otherwise 0
   inputs: RELA/NFKB1/NFKBIE_complex (activates), IKK1/IKK2_complex (activates)
- IKK2_phosphorylated: level 1 if sa2573 = 1; otherwise 0
   inputs: PRKCQ (activates)
   PMID 10648602
- PRKCQ: level 1 if sa2574 = 1; otherwise 0
   inputs: SH2D1A (activates)
   PMID 20668219
- smad1_phosphorylated: level 1 if csa326 = 1; otherwise 0
   inputs: ARI/ARII/bmp6_complex (activates)
   Reference hsa04350+4086
- sema7a: level 1 if sa2043 = 1; otherwise 0
   inputs: C/EBPb_phosphorylated (activates)
   Chea : TF binding sites profiles
- EDA: level 1 if sa1969 = 1; otherwise 0
   inputs: CREB1_phosphorylated (activates)
   Chea : TF binding sites profiles
- PDGFC: level 1 if sa2043 = 1; otherwise 0
   inputs: C/EBPb_phosphorylated (activates)
   Chea : TF binding sites profiles
- SEMA4A_M2 macrophage: secreted components: level 1 if sa2043 = 1; otherwise 0
   inputs: C/EBPb_phosphorylated (activates)
   Chea : TF binding sites profiles
- RHOA: level 1 if csa389 = 1 or sa3326 = 1; otherwise 0
   inputs: GNA12/GNA13_complex (activates), ARHGEF12 (activates)
   PMID 17604107
   Reference hsa04360+387
- PTPN6: level 1 if csa395 = 1 or csa228 = 1; otherwise 0
   inputs: HLA-B/LILRB1_complex (activates), C5a/C5aR1_complex (activates)
   Reference hsa04662+10288
- SYK: level 1 if sa3301 = 0; otherwise 0
   inputs: PTPN6 (inhibits)
   Reference hsa04662+6850
- PIK3AP1_phosphorylated: level 1 if sa3303 = 1; otherwise 0
   inputs: SYK (activates)
   Reference hsa04662+118788
- ARHGEF12: level 1 if csa398 = 1; otherwise 0
   inputs: SEMA4/PLXNB2/MET_complex (activates)
   Reference hsa04360+23365
- CXCL16: level 1 if csa220 = 1; otherwise 0
   inputs: RELA/NFKB1_complex_M2 macrophage:nucleus (activates)
   PMID 33880989
- MIF: level 1 if sa1969 = 1; otherwise 0
   inputs: CREB1_phosphorylated (activates)
   Chea : TF binding sites profiles
- SEMA4A_M2 macrophage: extracellular space: level 1 if sa3155 = 1; otherwise 0
   inputs: SEMA4A_M2 macrophage: secreted components (activates)
- ICOSLG: level 1 if sa1969 = 1; otherwise 0
   inputs: CREB1_phosphorylated (activates)
   Chea : TF binding sites profiles
- CD86: level 1 if csa243 = 1; otherwise 0
   inputs: STAT3/STAT3_complex (activates)
   Chea : TF binding sites profiles
- JAK2: level 1 if csa381 = 1 or csa274 = 1; otherwise 0
   inputs: PRL/PRLR_complex (activates), CCL21/CCR7_complex (activates)
   Reference hsa04917+3717
- JAK1: level 1 if csa308 = 1 or csa311 = 1; otherwise 0
   inputs: LIFR/IL6ST/CTF1_complex (activates), IL11Ra/IL6ST/IL11_complex (activates)
   Reference hsa04630+3977
- PTK2: level 1 if csa296 = 1; otherwise 0
   inputs: ITGB1/ITGA1/col4a_complex (activates)
   Reference hsa04151+5747
- TRAF3IP2_phosphorylated: level 1 if csa317 = 1; otherwise 0
   inputs: IL17Ra/IL17Rc/IL17F_complex (activates)
   Reference hsa04657+23765
- TRAF6_ubiquitinated: level 1 if sa3796 = 1 and sa3810 = 0; otherwise 0
   inputs: TRAF3IP2_phosphorylated (activates), CYLD (inhibits)
   PMID 29950522, PMID 18634786
   Reference hsa04657+10758
- proliferation/survival_signal_phenotype: level 1 if sa1970 = 1 or sa3146 = 1 or sa2435 = 1 or sa2444 = 1 or sa2442 = 1 or sa2443 = 1 or sa2441 = 1 or sa3184 = 1; otherwise 0
   inputs: IL15 (activates), PDGFC (activates), Vegfc_M2 macrophage: secreted components (activates), Vegfb_M2 macrophage: secreted components (activates), IL8_M2 macrophage: secreted components (activates), VEGFa_M2 macrophage: secreted components (activates), CSF1_M2 macrophage: secreted components (activates), TGFB1_M2 macrophage: secreted components (activates)
- apoptosis_signal_phenotype: level 1 if sa2439 = 1; otherwise 0
   inputs: FASL_M2 macrophage: secreted components (activates)
- Cell chemotaxis/migration_signal_phenotype: level 1 if sa2106 = 1 or sa2279 = 1 or sa2441 = 1 or sa2442 = 1 or sa2103 = 1 or sa2065 = 1 or sa2060 = 1; otherwise 0
   inputs: CCL20 (activates), FN1 (activates), CSF1_M2 macrophage: secreted components (activates), IL8_M2 macrophage: secreted components (activates), MMP3 (activates), MMP14 (activates), MMP9 (activates)
- FASL_M2 macrophage: extracellular space: level 1 if sa2439 = 1; otherwise 0
   inputs: FASL_M2 macrophage: secreted components (activates)
- p53_phosphorylated_M2 macrophage:nucleus: level 1 if sa2127 = 1; otherwise 0
   inputs: p53_phosphorylated_M2 macrophage: cytoplasm (activates)
- mcl1: level 1 if sa2132 = 1; otherwise 0
   inputs: Mcl1_rna (activates)
- GSK3B: level 1 if sa2029 = 0 and sa2038 = 0; otherwise 0
   inputs: AKT1 (inhibits), MSK1_phosphorylated (inhibits)

This is Zerrouk2023 - Large scale computational modeling of the M2 synovial macrophage in rheumatoid arthritis (SBML model, repository sybila/biodivine-boolean-models).

Publication: PMID 38272919

Created by CaSQ 1.3.0 (part 2 of 2)